Alox12e, arachidonate 12-lipoxygenase, epidermal (Rattus norvegicus)

Lipid-related gene in the LIPID MAPS Proteome Database (LMP013220). Gene ID 303252. UniProt D3ZQF9.

Synonyms: 12-LOX;
Map Location: 10q24
EC Number: 1.13.11.31;
Catalytic Activity: Arachidonate + O(2) = (5Z,8Z,10E,14Z)-(12S)- 12-hydroperoxyicosa-5,8,10,14-tetraenoate.
Cofactor: Name=Fe cation; Xref=ChEBI:CHEBI:24875; Evidence= ; Note=Binds 1 Fe cation per subunit. {ECO:0000255 PROSITE- ProRule:PRU00726};
Function: Non-heme iron-containing dioxygenase that probably catalyzes the stereo-specific peroxidation of free and esterified polyunsaturated fatty acids generating a spectrum of bioactive lipid mediators. May preferentially convert arachidonic acid to (12S)-hydroperoxyeicosatetraenoic acid/(12S)-HPETE
Pathway: Lipid metabolism; hydroperoxy eicosatetraenoic acid biosynthesis.
Similarity: Belongs to the lipoxygenase family
Similarity: Contains 1 lipoxygenase domain. {ECO:0000255 PROSITE- ProRule:PRU00726}.
Similarity: Contains 1 PLAT domain. {ECO:0000255 PROSITE- ProRule:PRU00152}.
Subcellular Location: Cytoplasm {ECO:0000255 PROSITE- ProRule:PRU00726}.
KEGG pathways: Arachidonic acid metabolism; Inflammatory mediator regulation of TRP channels; Metabolic pathways; Serotonergic synapse
GO function: arachidonate 12-lipoxygenase activity (IEA); iron ion binding (IEA)
GO process: arachidonic acid metabolic process (IDA); lipoxygenase pathway (IDA)
GO component: cytoplasm (IEA)
Domains: Lipase/lipooxygenase, PLAT/LH2; Lipoxygenase; Lipoxygenase, C-terminal; Lipoxygenase, conserved site; Lipoxygenase, iron binding site; Lipoxygenase, mammalian; PLAT/LH2 domain